Organism: Sodalis glossinidius (strain morsitans)

Member: S-adenosylmethionine:tRNA ribosyltransferase-isomerase, gene queA (SG0645), UniProt Q2NVA5, EC 2.4.99.17
  7-aminomethyl-7-carbaguanosine(34) in tRNA + S-adenosyl-L-methionine = epoxyqueuosine(34) in tRNA + adenine + L-methionine + 2 H(+) [RHEA:32155]
  Location: Cytoplasm
  Evidence for the pathway: by sequence model
Member: NADPH-dependent 7-cyano-7-deazaguanine reductase, gene queF (SG1950), UniProt Q2NRK0, EC 1.7.1.13
  7-aminomethyl-7-carbaguanine + 2 NADP(+) = 7-cyano-7-carbaguanine + 2 NADPH + 3 H(+) [RHEA:13409]
  Location: Cytoplasm
  Evidence for the pathway: by sequence model
Member: Queuine tRNA-ribosyltransferase, gene tgt (SG0646), UniProt Q2NVA4, EC 2.4.2.29
  7-aminomethyl-7-carbaguanine + guanosine(34) in tRNA = 7-aminomethyl-7-carbaguanosine(34) in tRNA + guanine [RHEA:24104]
  Cofactors: Zn(2+)
  Evidence for the pathway: by sequence model

Pathway: tRNA-queuosine biosynthesis (trna modification) in Sodalis glossinidius (strain morsitans).
